L-glucono-1,5-lactone (cpd34574) in ModelSEED biochemistry

formula C6H10O6, charge 0, mass 178.141; SMILES O=C1O[C@@H](CO)[C@H](O)[C@@H](O)[C@@H]1O; InChIKey PHOQVHQSTUBQQK-KLVWXMOXSA-N

MetaCyc CPD-14804

Formed in:
- NAD + L-Glucose <=> NADH + H+ + L-glucono-1,5-lactone (rxn48240)
- NAD + L-glucopyranose <=> NADH + H+ + L-glucono-1,5-lactone (rxn60373)
Consumed in:
- H2O + L-glucono-1,5-lactone <=> H+ + L-gluconate (rxn46816)